Reaction: deamido-NAD(+) + H2O = nicotinate beta-D-ribonucleotide + 2 H(+) + AMP
Mass and charge balanced.
Compounds:
- deamido-NAD(+) (MNXM1103300; chebi:58437), C21H24N6O15P2, charge -2, SMILES NC1=NC=NC2=C1N=CN2[C@@H]1O[C@H](COP(=O)([O-])OP(=O)([O-])OC[C@H]2O[C@@H]([N+]3=CC(C(=O)[O-])=CC=C3)[C@H](O)[C@@H]2O)[C@@H](O)[C@H]1O
- H2O (WATER; mnx:WATER), H2O, charge 0, SMILES [H]O[H]
- nicotinate beta-D-ribonucleotide (MNXM1108016; chebi:57502), C11H12NO9P, charge -2, SMILES O=C([O-])C1=CC=C[N+]([C@@H]2O[C@H](COP(=O)([O-])[O-])[C@@H](O)[C@H]2O)=C1
- H(+) (MNXM1; mnx:PROTON), H, charge 1, SMILES [H+]
- AMP (MNXM728294; chebi:456215), C10H12N5O7P, charge -2, SMILES NC1=NC=NC2=C1N=CN2[C@@H]1O[C@H](COP(=O)([O-])[O-])[C@@H](O)[C@H]1O

The same reaction in each source database:
- BiGG: AMP C10H12N5O7P + 2 H+ + Nicotinate D-ribonucleotide = Deamino-NAD+ + H2O H2O
- KEGG: Deamino-NAD+ + H2O <=> AMP + Nicotinate D-ribonucleotide
- ModelSEED: H2O + Deamido-NAD = AMP + 2 H+ + Nicotinate ribonucleotide

Names: Deamino-NAD+ nucleotidohydrolase; deamino-NAD+ nucleotidohydrolase; R03004; NAD(+) diphosphatase; nucleotide diphosphatase
EC numbers: 3.6.1.22 (NAD(+) diphosphatase); 3.6.1.9 (nucleotide diphosphatase)
Source identifiers: BiGG DNADDP, KEGG R03004, ModelSEED rxn02154
MetaNetX MNXR190936
